Hyperreflexia
Organism: Homo sapiens
Source: DisGeNet, disease

Members (5):
ABAT, ATXN7, CHRNB2, PMP22, TTPA